foxi1 (ZFIN:ZDB-GENE-030505-1)
Organism: Danio rerio
Type: Gene Ontology causal activity model

Annotated activities:
- foxi1 has DNA-binding transcription factor activity [direct assay: PMID 18086703]
- foxi1 acts causally upstream of or within regulation of DNA-templated transcription [direct assay: PMID 18086703]
- foxi1 acts causally upstream of or within otic placode formation [genetic interaction: PMID 15459102]
- foxi1 acts causally upstream of or within otic vesicle formation [genetic interaction: PMID 15188428]
- foxi1 acts causally upstream of or within otic vesicle morphogenesis [mutant phenotype: PMID 23571216]
- foxi1 acts causally upstream of or within ectodermal placode formation [genetic interaction: PMID 20885782]
- foxi1 acts causally upstream of or within otic vesicle development [mutant phenotype: PMID 12538519]
- foxi1 acts causally upstream of or within lateral line ganglion development [mutant phenotype: PMID 12736211]
- foxi1 acts causally upstream of or within cranial ganglion development [mutant phenotype: PMID 12736211]
- foxi1 acts causally upstream of or within neural crest cell migration [mutant phenotype: PMID 12702667]
- foxi1 acts causally upstream of or within epidermal cell fate specification [mutant phenotype: PMID 19268451]
- foxi1 acts causally upstream of or within embryonic viscerocranium morphogenesis [mutant phenotype: PMID 12538519]
- foxi1 acts causally upstream of or within ectodermal placode development [mutant phenotype: PMID 25044691]
- foxi1 acts causally upstream of or within neural crest cell development [mutant phenotype: PMID 10191060]
- foxi1 acts causally upstream of or within neuron development [mutant phenotype: PMID 10191060]